RFC3 (SGD:S000005234)
Organism: Saccharomyces cerevisiae S288C
Type: Gene Ontology causal activity model

Annotated activities:
- RFC3 has ATP hydrolysis activity [direct assay: PMID 8302859]
- RFC3 acts in leading strand elongation [direct assay: PMID 1346062]
- RFC3 acts in mismatch repair [author statement supported by traceable reference: PMID 10072354]
Other statements:
- RFC3 (contributes to DNA clamp loader activity) [direct assay: PMID 12604797]
- RFC3 (located in cytosol) [direct assay: PMID 22932476]
- RFC3 (located in nucleus) [high throughput direct assay: PMID 11914276]
- RFC3 (part of Ctf18 RFC-like complex) [physical interaction: PMID 11389843]
- RFC3 (part of DNA replication factor C complex) [direct assay: PMID 7651383]
- RFC3 (part of Elg1 RFC-like complex) [physical interaction: PMID 12912927]
- RFC3 (part of Rad17 RFC-like complex) [direct assay: PMID 12604797]